Enzyme: pncB
Organism: Salmonella typhimurium
Source: iPTMnet
Note: the organism is that of the substrates

Substrates (phosphorylation sites) (1):
- pncB: H220 (UniProt); PMID 8672422
